Schematic diagram showing role of Tbx15 on adipocyte browning and obesity
Tbx15 is required for adipocyte browning induced by adrenergic signaling pathway. Wei Sun, et al. Mol Metab. 2019 Oct;28:48-57. PMC6822144, F6

Schematic diagram showing role of Tbx15 on adipocyte browning and obesity. The transcriptional factor TBX15 is crucial for adipocyte browning induced by adrenergic signaling pathway in vivo through direct regulation of Prdm16 expression.

Candidate Homo sapiens genes, from OCR of the figure and alias matching: AR, TBX15, PRDM16, ATF2, UCP1
